Pathway figure: YAP is regulated by various factors during hepatocarcinogenesis in addition to the members of the Hippo signaling pathway
Paper: Yes-associated protein: A novel molecular target for the diagnosis, treatment and prognosis of hepatocellular carcinoma. Liang Shan, et al. Oncol Lett. 2017 Sep;14(3):3291-3296. PMC5587989, F2
Automatic matches of the figure's words to Homo sapiens gene names (unchecked): TRIB2, MAPK14, BTRC, MCAM

Caption: YAP is regulated by various factors during hepatocarcinogenesis in addition to the members of the Hippo signaling pathway. These factors have an important role in YAP-associated hepatocellular carcinoma. BTRC and TRIB2 inhibit the overexpression of YAP. The interactions between YAP and other factors (CREB, c-Myc, CD166 and MCAM) promote hepatocarcinogenesis. High/hippo dependent refers to the effects of BTRC on YAP, which are dependent on the Hippo pathway. When BTRC is overexpressed, or the Hippo pathway is activated and YAP turnover is inhibited; however, at normal levels of BTRC, YAP is protected from degradation. BTRC, β-transducin repeat-containing E3 ubiquitin protein ligase; CD, cluster of differentiation; CREB, cyclic adenosine monophosphate response element-binding protein; C/EBPα, CCAAT/enhancer binding protein α; MAPK14, mitogen-activated protein kinase 14; MCAM, melanoma cell adhesion molecule; p-MEK1, phosphorylated-mitogen-activated protein kinase; TRIB2, tribbles homolog 2; YAP, yes-associated protein.
